PROCA1 (Homo sapiens): relations recorded in Comparative Toxicogenomics Database
This database curates links between chemicals and genes. Its gene-to-gene pairs are inferred by rule, often only because both genes are linked to the same chemical, so the cited papers may not show a direct effect.

PROCA1 has its expression controlled by NOG [PMID 27188386].
PROCA1 is affected by 17beta-estradiol [PMID 31614463]; N(alpha)-methyl-L-tryptophan [PMID 31054353]; Resveratrol [PMID 23557933]; aflatoxin B1 [PMID 30157460]; aflatoxin M1 [PMID 30928695]; benzo[a]pyrene [PMID 27901495]; benzo[e]pyrene [PMID 30157460]; butanal [PMID 26079696]; cadmium atom [PMID 35301059]; dorsomorphin [PMID 27188386]; ethylparaben [PMID 37690743]; glycidyl methacrylate [PMID 36641056]; methapyrilene [PMID 30157460]; paracetamol [PMID 22230336, 33387578]; toluene [PMID 28245982]; trichostatin A [PMID 24935251]; urethane [PMID 28818685]; valproic acid [PMID 23179753, 24935251, 25979313, 26272509, 27188386, 28001369].